May-White Syndrome
Organism: Homo sapiens
Source: DisGeNet, disease

Members (17):
1. AFG3L2, ATN1, CERS1, CHD2, CLN6, EPM2A, GOSR2, KCNC1, LMNB2, NEU1, NHLRC1, PRDM8, PRNP, SACS, SERPINI1, TBC1D24, TSC1